Pathway figure: Predicted BMC for xanthine utilization, a locus structure (A) and a proposed pathway (B)
Paper: Comparative Genomic Analysis Reveals Novel Microcompartment-Associated Metabolic Pathways in the Human Gut Microbiome. Dmitry A. Ravcheev, et al. Front Genet. 2019;10:636. PMC6620236, F6

Caption: Predicted BMC for xanthine utilization, a locus structure (A) and a proposed pathway (B). THF, tetrahydrofolate.
